Curated chemical-gene interactions, Comparative Toxicogenomics Database (part 18 of 28)
Organism: Homo sapiens

- [the compound Chloride results in increased abundance of the compound] which results in increased expression of PSMD2 mRNA (PMID 35301059)
- 2-bromopalmitate inhibits the reaction [[the compound Chloride results in increased abundance of the compound] which results in increased palmitoylation of PSMD6 protein] (PMID 38195004)
- [the compound Chloride results in increased abundance of the compound] which results in increased palmitoylation of PSMD6 protein (PMID 38195004)
- [the compound Chloride results in increased abundance of the compound] which results in increased expression of PSMG4 mRNA (PMID 35301059)
- [the compound analog co-treated with Selenium analog co-treated with zinc sulfide analog] results in increased expression of PTAFR mRNA (PMID 21481475)
- [the compound Chloride results in increased abundance of the compound] which results in increased expression of PTCD2 mRNA (PMID 35301059)
- [the compound Chloride results in increased abundance of the compound] which results in increased expression of PTCD3 mRNA (PMID 35301059)
- [the compound Chloride results in increased abundance of the compound] which results in decreased expression of PTCH1 mRNA (PMID 35301059)
- [the compound Chloride results in increased abundance of the compound] which results in increased expression of PTCH2 protein (PMID 34373904)
- [the compound Chloride results in increased abundance of the compound] which results in decreased expression of PTGER3 mRNA (PMID 35301059)
- [the compound Chloride results in increased abundance of the compound] which results in increased expression of PTGFR mRNA (PMID 35301059)
- [the compound Chloride results in increased abundance of the compound] which results in increased expression of PTGS2 mRNA (PMID 30478740)
- the compound inhibits the reaction [Fulvestrant results in increased expression of PTGS2 mRNA] (PMID 31646340)
- N-(N-(3,5-difluorophenacetyl)alanyl)phenylglycine tert-butyl ester inhibits the reaction [the compound results in increased expression of PTGS2 mRNA] (PMID 18791180)
- [the compound Chloride results in increased abundance of the compound] which results in decreased expression of PTK2 mRNA (PMID 35301059)
- 2-bromopalmitate inhibits the reaction [[the compound Chloride results in increased abundance of the compound] which results in increased palmitoylation of PTK7 protein] (PMID 38195004)
- [the compound Chloride results in increased abundance of the compound] which results in increased palmitoylation of PTK7 protein (PMID 38195004)
- 2-bromopalmitate inhibits the reaction [[the compound Chloride results in increased abundance of the compound] which results in increased palmitoylation of PTPN11 protein] (PMID 38195004)
- [the compound Chloride results in increased abundance of the compound] which results in increased palmitoylation of PTPN11 protein (PMID 38195004)
- [the compound Chloride results in increased abundance of the compound] which results in decreased expression of PTPN13 mRNA (PMID 35301059)
- [the compound Chloride results in increased abundance of the compound] which results in increased expression of PTPN4 mRNA (PMID 35301059)
- [the compound Chloride results in increased abundance of the compound] which results in decreased expression of PTPRG mRNA (PMID 29741670)
- [the compound Chloride results in increased abundance of the compound] which results in increased expression of PTPRG mRNA (PMID 35301059)
- 2-bromopalmitate inhibits the reaction [[the compound Chloride results in increased abundance of the compound] which results in increased palmitoylation of PTPRO protein] (PMID 38195004)
- [the compound Chloride results in increased abundance of the compound] which results in increased palmitoylation of PTPRO protein (PMID 38195004)
- 2-bromopalmitate inhibits the reaction [[the compound Chloride results in increased abundance of the compound] which results in increased palmitoylation of PTRH2 protein] (PMID 38195004)
- [the compound Chloride results in increased abundance of the compound] which results in increased palmitoylation of PTRH2 protein (PMID 38195004)
- [the compound Chloride results in increased abundance of the compound] which results in decreased expression of PTX4 mRNA (PMID 35301059)
- [the compound Chloride results in increased abundance of the compound] which results in increased expression of PUM2 mRNA (PMID 35301059)
- [the compound Chloride results in increased abundance of the compound] which results in increased expression of PUS7 mRNA (PMID 35301059)
- [the compound Chloride results in increased abundance of the compound] which results in increased expression of PUS7L mRNA (PMID 35301059)
- [the compound Chloride results in increased abundance of the compound] which results in decreased expression of PXK mRNA (PMID 35301059)
- [the compound Chloride results in increased abundance of the compound] which results in decreased expression of PXN mRNA (PMID 35301059)
- [the compound Chloride results in increased abundance of the compound] which results in increased expression of PXYLP1 mRNA (PMID 35301059)
- [the compound Chloride results in increased abundance of the compound] which results in increased expression of PYCARD mRNA (PMID 34510229)
- [the compound Chloride results in increased abundance of the compound] which results in increased expression of PYCARD protein (PMID 34510229)
- [the compound Chloride results in increased abundance of the compound] which results in increased expression of PYCR1 mRNA (PMID 29741670, 35301059)
- [the compound Chloride results in increased abundance of the compound] which results in increased expression of PYROXD2 mRNA (PMID 35301059)
- PZP protein binds to the compound (PMID 23896426)
- [the compound Chloride results in increased abundance of the compound] which results in increased expression of QDPR mRNA (PMID 35301059)
- [the compound Chloride results in increased abundance of the compound] which results in decreased expression of QRICH1 mRNA (PMID 35301059)
- [the compound Chloride results in increased abundance of the compound] which results in decreased expression of QRSL1 mRNA (PMID 35301059)
- [the compound Chloride results in increased abundance of the compound] which results in decreased expression of R3HDM1 mRNA (PMID 35301059)
- [the compound Chloride results in increased abundance of the compound] which results in decreased expression of R3HDM2 mRNA (PMID 35301059)
- 2-bromopalmitate inhibits the reaction [[the compound Chloride results in increased abundance of the compound] which results in increased palmitoylation of RAB1A protein] (PMID 38195004)
- [the compound Chloride results in increased abundance of the compound] which results in increased palmitoylation of RAB1A protein (PMID 38195004)
- 2-bromopalmitate inhibits the reaction [[the compound Chloride results in increased abundance of the compound] which results in increased palmitoylation of RAB2A protein] (PMID 38195004)
- [the compound Chloride results in increased abundance of the compound] which results in increased palmitoylation of RAB2A protein (PMID 38195004)
- [the compound Chloride results in increased abundance of the compound] which results in increased expression of RAB32 mRNA (PMID 35301059)
- 2-bromopalmitate inhibits the reaction [[the compound Chloride results in increased abundance of the compound] which results in increased palmitoylation of RAB3B protein] (PMID 38195004)
- [the compound Chloride results in increased abundance of the compound] which results in increased palmitoylation of RAB3B protein (PMID 38195004)
- [the compound Chloride results in increased abundance of the compound] which results in increased expression of RAB5IF mRNA (PMID 35301059)
- [the compound Chloride results in increased abundance of the compound] which results in decreased expression of RAB6A mRNA (PMID 35301059)
- [the compound Chloride results in increased abundance of the compound] which results in decreased expression of RAB6B mRNA (PMID 35301059)
- [the compound Chloride results in increased abundance of the compound] which results in decreased expression of RAB7A mRNA (PMID 35301059)
- [the compound Chloride results in increased abundance of the compound] which results in decreased expression of RAB7B mRNA (PMID 35301059)
- [the compound Chloride results in increased abundance of the compound] which results in increased expression of RAB9B mRNA (PMID 35301059)
- [the compound Chloride results in increased abundance of the compound] which results in decreased expression of RABL2A mRNA (PMID 35301059)
- [the compound Chloride results in increased abundance of the compound] which results in decreased expression of RABL2B mRNA (PMID 35301059)
- [the compound Chloride results in increased abundance of the compound] which results in increased expression of RAD21 mRNA (PMID 35301059)
- [the compound Chloride results in increased abundance of the compound] which results in increased expression of RAD54B mRNA (PMID 35301059)
- [the compound Chloride results in increased abundance of the compound] which results in increased expression of RALA mRNA (PMID 35301059)
- [the compound Chloride results in increased abundance of the compound] which results in decreased expression of RALGDS mRNA (PMID 35301059)
- [the compound Chloride results in increased abundance of the compound] which results in increased expression of RAN mRNA (PMID 35301059)
- [the compound Chloride results in increased abundance of the compound] which results in increased expression of RANBP2 mRNA (PMID 35301059)
- 2-bromopalmitate inhibits the reaction [[the compound Chloride results in increased abundance of the compound] which results in increased palmitoylation of RANGAP1 protein] (PMID 38195004)
- [the compound Chloride results in increased abundance of the compound] which results in increased palmitoylation of RANGAP1 protein (PMID 38195004)
- [the compound Chloride results in increased abundance of the compound] which results in increased expression of RANGRF mRNA (PMID 35301059)
- 2-bromopalmitate inhibits the reaction [[the compound Chloride results in increased abundance of the compound] which results in increased palmitoylation of RAP1B protein] (PMID 38195004)
- [the compound Chloride results in increased abundance of the compound] which results in increased palmitoylation of RAP1B protein (PMID 38195004)
- [the compound Chloride results in increased abundance of the compound] which results in increased expression of RAP2A mRNA (PMID 35301059)
- 2-bromopalmitate inhibits the reaction [[the compound Chloride results in increased abundance of the compound] which results in increased palmitoylation of RAP2B protein] (PMID 38195004)
- [the compound Chloride results in increased abundance of the compound] which results in increased palmitoylation of RAP2B protein (PMID 38195004)
- 2-bromopalmitate inhibits the reaction [[the compound Chloride results in increased abundance of the compound] which results in increased palmitoylation of RAP2C protein] (PMID 38195004)
- [the compound Chloride results in increased abundance of the compound] which results in increased palmitoylation of RAP2C protein (PMID 38195004)
- [the compound Chloride results in increased abundance of the compound] which results in decreased expression of RAPGEF4 mRNA (PMID 35301059)
- [the compound Chloride results in increased abundance of the compound] which results in decreased expression of RAPH1 mRNA (PMID 35301059)
- [the compound Chloride results in increased abundance of the compound] which results in decreased expression of RARA mRNA (PMID 35301059)
- Fulvestrant inhibits the reaction [the compound results in increased expression of RARA mRNA] (PMID 31646340)
- [the compound Chloride results in increased abundance of the compound] which results in decreased expression of RARG mRNA (PMID 35301059)
- [the compound Chloride results in increased abundance of the compound] which results in increased expression of RARRES2 mRNA (PMID 35301059)
- [the compound Chloride results in increased abundance of the compound] which results in increased expression of RASA1 mRNA (PMID 35301059)
- [the compound Chloride results in increased abundance of the compound] which results in decreased expression of RASAL1 mRNA (PMID 35301059)
- [the compound Chloride results in increased abundance of the compound] which results in decreased expression of RASAL2 mRNA (PMID 35301059)
- [the compound Chloride results in increased abundance of the compound] which results in increased expression of RASL11B mRNA (PMID 35301059)
- [the compound Chloride results in increased abundance of the compound] which results in decreased expression of RAVER1 mRNA (PMID 35301059)
- [the compound Chloride results in increased abundance of the compound] which results in increased expression of RBBP4 mRNA (PMID 35301059)
- [the compound Chloride results in increased abundance of the compound] which results in decreased expression of RBBP6 mRNA (PMID 35301059)
- [the compound Chloride results in increased abundance of the compound] which results in decreased expression of RBBP9 mRNA (PMID 35301059)
- [the compound Chloride results in increased abundance of the compound] which results in decreased expression of RBFOX1 mRNA (PMID 35301059)
- [the compound Chloride results in increased abundance of the compound] which results in increased expression of RBM12B mRNA (PMID 35301059)
- [the compound Chloride results in increased abundance of the compound] which results in increased expression of RBM26 mRNA (PMID 35301059)
- [the compound Chloride results in increased abundance of the compound] which results in increased expression of RBM3 mRNA (PMID 35301059)
- [the compound Chloride results in increased abundance of the compound] which results in decreased expression of RBM33 mRNA (PMID 35301059)
- 2-bromopalmitate inhibits the reaction [[the compound Chloride results in increased abundance of the compound] which results in increased palmitoylation of RBM39 protein] (PMID 38195004)
- [the compound Chloride results in increased abundance of the compound] which results in increased palmitoylation of RBM39 protein (PMID 38195004)
- [the compound Chloride results in increased abundance of the compound] which results in increased expression of RBM47 mRNA (PMID 35301059)
- [the compound Chloride results in increased abundance of the compound] which results in increased expression of RBM8A mRNA (PMID 35301059)
- [the compound Chloride results in increased abundance of the compound] which results in decreased expression of RBMS2 mRNA (PMID 35301059)
- [the compound Chloride results in increased abundance of the compound] which results in decreased expression of RBP4 mRNA (PMID 36602393)
- [the compound Chloride results in increased abundance of the compound] which results in increased expression of RBX1 mRNA (PMID 35301059)
- [the compound Chloride results in increased abundance of the compound] which results in increased expression of RCC2 mRNA (PMID 35301059)
- [the compound Chloride results in increased abundance of the compound] which results in increased expression of RCE1 mRNA (PMID 35301059)
- [the compound Chloride results in increased abundance of the compound] which results in increased expression of RCHY1 mRNA (PMID 35301059)
- [the compound Chloride results in increased abundance of the compound] which results in increased expression of RDH5 mRNA (PMID 35301059)
- [the compound Chloride results in increased abundance of the compound] which results in decreased expression of REC8 mRNA (PMID 35301059)
- 2-bromopalmitate inhibits the reaction [[the compound Chloride results in increased abundance of the compound] which results in increased palmitoylation of RECQL protein] (PMID 38195004)
- [the compound Chloride results in increased abundance of the compound] which results in increased expression of RECQL mRNA (PMID 35301059)
- [the compound Chloride results in increased abundance of the compound] which results in increased palmitoylation of RECQL protein (PMID 38195004)
- [the compound Chloride results in increased abundance of the compound] which results in decreased expression of REEP1 mRNA (PMID 35301059)
- [the compound Chloride results in increased abundance of the compound] which results in increased expression of REEP4 mRNA (PMID 35301059)
- 2-bromopalmitate inhibits the reaction [[the compound Chloride results in increased abundance of the compound] which results in increased palmitoylation of REEP5 protein] (PMID 38195004)
- [the compound Chloride results in increased abundance of the compound] which results in increased palmitoylation of REEP5 protein (PMID 38195004)
- Acetylcysteine inhibits the reaction [[the compound Chloride results in increased abundance of the compound] which results in increased phosphorylation of RELA protein] (PMID 34510229)
- [the compound analog co-treated with Selenium analog co-treated with zinc sulfide analog] results in decreased expression of RELA protein (PMID 21481475)
- [the compound Chloride results in increased abundance of the compound] which affects the localization of RELA protein (PMID 32917723)
- [the compound Chloride results in increased abundance of the compound] which results in decreased expression of RELA mRNA (PMID 35301059)
- [the compound Chloride results in increased abundance of the compound] which results in increased phosphorylation of RELA protein (PMID 34510229)
- the compound inhibits the reaction [Lipopolysaccharides results in increased phosphorylation of RELA protein] (PMID 27496894)
- Levofloxacin inhibits the reaction [the compound results in increased phosphorylation of RELA protein] (PMID 39808652)
- MitoTEMPO inhibits the reaction [[the compound Chloride results in increased abundance of the compound] which affects the localization of RELA protein] (PMID 32917723)
- Moxifloxacin inhibits the reaction [the compound results in increased phosphorylation of RELA protein] (PMID 39808652)
- [the compound Chloride results in increased abundance of the compound] which results in decreased expression of RELN mRNA (PMID 36602393)
- [the compound Chloride results in increased abundance of the compound] which results in decreased expression of REM2 mRNA (PMID 35301059)
- [the compound Chloride results in increased abundance of the compound] which results in increased expression of RER1 mRNA (PMID 35301059)
- [the compound Chloride results in increased abundance of the compound] which results in increased expression of RETREG2 mRNA (PMID 35301059)
- [the compound Chloride results in increased abundance of the compound] which results in increased expression of RETREG3 mRNA (PMID 35301059)
- [the compound Chloride results in increased abundance of the compound] which results in increased expression of RETSAT mRNA (PMID 35301059)
- [the compound Chloride results in increased abundance of the compound] which affects the expression of REV1 mRNA (PMID 31390735)
- [the compound Chloride results in increased abundance of the compound] which results in increased expression of REV3L mRNA (PMID 35301059)
- [the compound Chloride results in increased abundance of the compound] which results in decreased expression of REXO1L11P mRNA (PMID 35301059)
- [the compound Chloride results in increased abundance of the compound] which results in increased expression of REXO4 mRNA (PMID 35301059)
- [the compound Chloride results in increased abundance of the compound] which results in decreased expression of RFX7 mRNA (PMID 35301059)
- [the compound Chloride results in increased abundance of the compound] which results in increased expression of RGL2 mRNA (PMID 35301059)
- [the compound Chloride results in increased abundance of the compound] which results in decreased expression of RGMA mRNA (PMID 35301059)
- [the compound Chloride results in increased abundance of the compound] which results in increased expression of RGPD6 mRNA (PMID 35301059)
- [the compound Chloride results in increased abundance of the compound] which results in increased expression of RGPD8 mRNA (PMID 35301059)
- [the compound Chloride results in increased abundance of the compound] which results in increased expression of RGS11 mRNA (PMID 35301059)
- [the compound Chloride results in increased abundance of the compound] which results in increased expression of RGS16 mRNA (PMID 31738976)
- 2-bromopalmitate inhibits the reaction [[the compound Chloride results in increased abundance of the compound] which results in increased palmitoylation of RGS19 protein] (PMID 38195004)
- [the compound Chloride results in increased abundance of the compound] which results in increased palmitoylation of RGS19 protein (PMID 38195004)
- 2-bromopalmitate inhibits the reaction [[the compound Chloride results in increased abundance of the compound] which results in increased palmitoylation of RGS20 protein] (PMID 38195004)
- [the compound Chloride results in increased abundance of the compound] which results in increased expression of RGS20 mRNA (PMID 35301059)
- [the compound Chloride results in increased abundance of the compound] which results in increased palmitoylation of RGS20 protein (PMID 38195004)
- [the compound Chloride results in increased abundance of the compound] which results in increased expression of RHBDL2 mRNA (PMID 35301059)
- [the compound Chloride results in increased abundance of the compound] which results in decreased expression of RHCE mRNA (PMID 35301059)
- [the compound Chloride results in increased abundance of the compound] which results in decreased expression of RHEB mRNA (PMID 35301059)
- [the compound Chloride results in increased abundance of the compound] which results in decreased expression of RHOD mRNA (PMID 35301059)
- [the compound Chloride results in increased abundance of the compound] which results in decreased expression of RHOV mRNA (PMID 35301059)
- [the compound Chloride results in increased abundance of the compound] which results in decreased expression of RIIAD1 mRNA (PMID 35301059)
- [the compound Chloride results in increased abundance of the compound] which results in decreased expression of RIN3 mRNA (PMID 35301059)
- [the compound Chloride results in increased abundance of the compound] which results in increased expression of RIOK3 mRNA (PMID 35301059)
- [the compound co-treated with 2,2',4,4'-tetrabromodiphenyl ether] results in decreased expression of RIPK1 mRNA (PMID 37357614)
- GSK872 affects the reaction [[the compound co-treated with 2,2',4,4'-tetrabromodiphenyl ether] results in decreased expression of RIPK1 mRNA] (PMID 37357614)
- GSK872 inhibits the reaction [the compound results in decreased expression of RIPK1 mRNA] (PMID 37357614)
- necrostatin-1 inhibits the reaction [the compound results in increased phosphorylation of RIPK1 protein] (PMID 35100813)
- [the compound co-treated with 2,2',4,4'-tetrabromodiphenyl ether] results in increased expression of RIPK3 mRNA (PMID 37357614)
- the compound results in increased expression of and results in increased phosphorylation of RIPK3 protein (PMID 35100813)
- GSK872 inhibits the reaction [[the compound co-treated with 2,2',4,4'-tetrabromodiphenyl ether] results in increased expression of RIPK3 mRNA] (PMID 37357614)
- GSK872 inhibits the reaction [the compound results in increased expression of RIPK3 mRNA] (PMID 37357614)
- necrostatin-1 inhibits the reaction [the compound results in increased expression of and results in increased phosphorylation of RIPK3 protein] (PMID 35100813)
- [the compound Chloride results in increased abundance of the compound] which results in decreased expression of RIPOR1 mRNA (PMID 35301059)
- [the compound Chloride results in increased abundance of the compound] which results in increased expression of RIPOR3-AS1 mRNA (PMID 36602393)
- [the compound Chloride results in increased abundance of the compound] which results in increased expression of RMND5A mRNA (PMID 35301059)
- [the compound Chloride results in increased abundance of the compound] which results in decreased expression of RNASE3 mRNA (PMID 35301059)
- [the compound Chloride results in increased abundance of the compound] which results in decreased expression of RNASE6 mRNA (PMID 35301059)
- [the compound Chloride results in increased abundance of the compound] which results in decreased expression of RNASE9 mRNA (PMID 35301059)
- [the compound Chloride results in increased abundance of the compound] which results in increased expression of RNASEH2A mRNA (PMID 35301059)
- [the compound Chloride results in increased abundance of the compound] which results in decreased expression of RNF123 mRNA (PMID 35301059)
- [the compound Chloride results in increased abundance of the compound] which results in decreased expression of RNF126 mRNA (PMID 35301059)
- [the compound Chloride results in increased abundance of the compound] which results in decreased expression of RNF167 mRNA (PMID 35301059)
- [the compound Chloride results in increased abundance of the compound] which results in increased expression of RNF19A mRNA (PMID 35301059)
- [the compound Chloride results in increased abundance of the compound] which results in decreased expression of RNF212 mRNA (PMID 35301059)
- [the compound Chloride results in increased abundance of the compound] which results in increased expression of RNF220 mRNA (PMID 35301059)
- [the compound Chloride results in increased abundance of the compound] which results in decreased expression of RNF38 mRNA (PMID 35301059)
- [the compound Chloride results in increased abundance of the compound] which results in increased expression of RNF40 mRNA (PMID 35301059)
- [the compound Chloride results in increased abundance of the compound] which results in decreased expression of RNFT2 mRNA (PMID 35301059)
- [the compound Chloride results in increased abundance of the compound] which results in increased expression of RNH1 mRNA (PMID 35301059)
- [the compound Chloride results in increased abundance of the compound] which results in decreased expression of RNLS mRNA (PMID 35301059)
- [the compound Chloride results in increased abundance of the compound] which results in decreased expression of RORC mRNA (PMID 35301059)
- [the compound Chloride results in increased abundance of the compound] which results in increased expression of RPA2 mRNA (PMID 35301059)
- [the compound Chloride results in increased abundance of the compound] which results in decreased expression of RPGRIP1 mRNA (PMID 35301059)
- [the compound Chloride results in increased abundance of the compound] which results in increased expression of RPL10A mRNA (PMID 35301059)
- 2-bromopalmitate inhibits the reaction [[the compound Chloride results in increased abundance of the compound] which results in increased palmitoylation of RPL11 protein] (PMID 38195004)
- [the compound Chloride results in increased abundance of the compound] which results in increased palmitoylation of RPL11 protein (PMID 38195004)
- [the compound Chloride results in increased abundance of the compound] which results in increased expression of RPL12 mRNA (PMID 35301059)
- 2-bromopalmitate inhibits the reaction [[the compound Chloride results in increased abundance of the compound] which results in increased palmitoylation of RPL17 protein] (PMID 38195004)
- [the compound Chloride results in increased abundance of the compound] which results in increased palmitoylation of RPL17 protein (PMID 38195004)
- [the compound Chloride results in increased abundance of the compound] which results in increased expression of RPL21 mRNA (PMID 35301059)
- [the compound Chloride results in increased abundance of the compound] which results in increased expression of RPL22L1 mRNA (PMID 35301059)
- [the compound Chloride results in increased abundance of the compound] which results in increased expression of RPL23 mRNA (PMID 35301059)
- [the compound Chloride results in increased abundance of the compound] which results in increased expression of RPL24 mRNA (PMID 35301059)
- [the compound Chloride results in increased abundance of the compound] which results in increased expression of RPL29 mRNA (PMID 35301059)
- 2-bromopalmitate inhibits the reaction [[the compound Chloride results in increased abundance of the compound] which results in increased palmitoylation of RPL31 protein] (PMID 38195004)
- [the compound Chloride results in increased abundance of the compound] which results in increased palmitoylation of RPL31 protein (PMID 38195004)
- [the compound Chloride results in increased abundance of the compound] which results in increased expression of RPL36AL mRNA (PMID 35301059)
- [the compound Chloride results in increased abundance of the compound] which results in increased expression of RPL37 mRNA (PMID 35301059)
- 2-bromopalmitate inhibits the reaction [[the compound Chloride results in increased abundance of the compound] which results in increased palmitoylation of RPL39 protein] (PMID 38195004)
- [the compound Chloride results in increased abundance of the compound] which results in increased palmitoylation of RPL39 protein (PMID 38195004)
- [the compound Chloride results in increased abundance of the compound] which results in increased expression of RPL39L mRNA (PMID 35301059)
- [the compound Chloride results in increased abundance of the compound] which results in increased expression of RPL5 mRNA (PMID 35301059)
- [the compound Chloride results in increased abundance of the compound] which results in increased expression of RPL7 mRNA (PMID 35301059)
- [the compound Chloride results in increased abundance of the compound] which results in increased expression of RPL7A mRNA (PMID 35301059)
- [the compound Chloride results in increased abundance of the compound] which results in increased expression of RPL7L1 mRNA (PMID 35301059)

Compound: Cadmium (MeSH D002104)
